BDNF activates NTRK2 (TRKB) signaling

Organism: Homo sapiens
Source: Reactome R-HSA-9024909; GO: positive regulation of neurotrophin TRK receptor signaling pathway (GO:0051388)

Signaling by the neurotrophin receptor tyrosine kinase NTRK2 (TRKB) can be activated by binding to brain-derived neurotrophic factor (BDNF), which functions as a ligand for NTRK2 (Soppet et al. 1991, Klein et al. 1991). Binding to BDNF triggers NTRK2 dimerization (Ohira et al. 2001) and trans-autophosphorylation of NTRK2 dimers on conserved tyrosine residues in the cytoplasmic tail of the receptor (Guiton et al. 1994, Minichiello et al. 1998, McCarty and Feinstein 1999). Phosphorylated tyrosine residues subsequently serve as docking sites for recruitment of effector proteins that trigger downstream signaling cascades.
Evidence (PubMed): 1649702, 7982951, 9728915, 11536331, 1645620, 10533983

Part of: Signaling by NTRK2 (TRKB)

Steps in order:

(1) BDNF binds NTRK2 (TRKB)
NTRK2 [plasma membrane] + BDNF homodimer [extracellular region] -> BDNF:TRKB [plasma membrane]
The neurotrophic factor BDNF (brain-derived neurotrophic factor), which functions as a homodimer (Rosenfeld et al. 1995), is a ligand for the neurotrophin receptor tyrosine kinase NTRK2 (TRKB) (Soppet et al. 1991, Klein et al. 1991).
Where:
  BDNF homodimer = complex of 2 BDNF
  BDNF:TRKB = complex of NTRK2, BDNF homodimer
Evidence (PubMed): 1649702, 1645620, 8527932
Next: step 2

(2) BDNF-bound NTRK2 dimerizes
NTRK2 + BDNF:TRKB -> BDNF:NTRK2 homodimer
Takes place in: plasma membrane
Based on studies in macaque monkeys, BDNF binding induces dimerization of the NTRK2 (TRKB) receptor (Ohira et al. 2001). The existence of preformed, BDNF-independent, dimers of NTRK2 was demonstrated when NTRK2 was overexpressed from an exogenous vector (Shen and Maruyama).
Where:
  BDNF:NTRK2 homodimer = complex of NTRK2, BDNF:TRKB
Evidence (PubMed): 22269274, 11536331
Next: step 3

(3) BDNF-bound NTRK2 dimers trans-autophosphorylate
BDNF:NTRK2 homodimer [plasma membrane] + 10 ATP [cytosol] -> 10 ADP [cytosol] + BDNF:p-5Y-NTRK2 homodimer [plasma membrane]
Catalyst: BDNF:NTRK2 homodimer [plasma membrane], protein tyrosine kinase activity (EC 2.7.10.2)
BDNF-induced dimerization of the receptor tyrosine kinase NTRK2 (TRKB) leads to trans-autophosphorylation of NTRK2 on five evolutionarily conserved tyrosine residues in the cytoplasmic tail of NTRK2: Y516, Y702, Y706, Y707 and Y817. Phosphorylation at Y516, Y702, Y706, Y707 and Y817 was demonstrated by using a recombinant human BDNF and a recombinant rat Ntrk2. Tyrosine residues Y516, Y702, Y706, Y707 and Y817 of full-length human NTRK2 correspond to Y484, Y670, Y674, Y675 and Y785 of mature rat Ntrk2 (Y515, Y701, Y705, Y706 and Y816 of full-length rat Ntrk2), respectively (Guiton et al. 1994, McCarty and Feinstein 1999). Human NTRK2 residue Y516 corresponds to mouse Ntrk2 residue Y515, which was also shown to be phosphorylated in response to BDNF stimulation (Minichiello et al. 1998).
Where:
  BDNF:p-5Y-NTRK2 homodimer = complex of p-5Y-NTRK2, BDNF:p-5Y-TRKB
  p-5Y-NTRK2: with O4'-phospho-L-tyrosine at 516, O4'-phospho-L-tyrosine at 702, O4'-phospho-L-tyrosine at 706, O4'-phospho-L-tyrosine at 707, O4'-phospho-L-tyrosine at 817
  BDNF:p-5Y-TRKB = complex of p-5Y-NTRK2, BDNF homodimer
Evidence (PubMed): 7982951, 9728915, 10533983
Leads on, in another pathway, to: Activated NTRK2 binds FYN (in Activated NTRK2 signals through FYN); Activated NTRK2 binds CDK5 (in Activated NTRK2 signals through CDK5); Activated NTRK2 binds FRS3 (in Activated NTRK2 signals through FRS2 and FRS3); p-Y817 of p-5Y-NTRK2 recruits PLCG1 (in Activated NTRK2 signals through PLCG1); p-Y516 of p-5Y-NTRK2 recruits SHC1 (in Activated NTRK2 signals through RAS); Activated NTRK2 recruits PI3K (in Activated NTRK2 signals through PI3K); Activated NTRK2 binds FRS2 (in Activated NTRK2 signals through FRS2 and FRS3)

Participating genes (2): BDNF, NTRK2